Proposed model for the molecular events and mechanisms underlying the protection of autophagy against alcoholic liver disease
Role and mechanisms of autophagy in alcohol-induced liver injury. Xiaojuan Chao, et al. Adv Pharmacol. ;85:109-131. PMC7141786, F1

A proposed model for the molecular events and mechanisms underlying the protection of autophagy against alcoholic liver disease. Alcohol is mainly metabolized in the liver through a major oxidative pathway. In this pathway, alcohol is catalyzed by alcohol dehydrogenase (ADH), which converts alcohol into highly reactive metabolite, acetaldehyde. A small portion of alcohol can also be oxidized into acetaldehyde by cytochrome P450 family 2, subfamily E, polypeptide 1 (Cyp2E1) and catalase. Acetaldehyde is further metabolized by mitochondrial aldehyde dehydrogenase 2 (ALDH2) into more harmless acetate. Alcohol consumption leads to mitochondria damage due to increased reactive oxygen species, lipid accumulation and formation of protein aggregates. Autophagy can be induced as an adapted protective mechanism to remove damaged mitochondria, accumulated lipid droplets and protein aggregates. The removal of damaged mitochondria is through selective mitophagy, which is mediated by the PINK1/Parkin pathway that promotes mitochondrial ubiquitination. However, chronic alcohol drinking inhibits the activity of transcription factor EB, which is a master regulator of lysosomal biogenesis and autophagy, leading to insufficient autophagy. Pharmacological induction of autophagy (Torin 1 or rapamycin) or inhibition of autophagy (Leupeptin, CQ or 3-MA) protects or exacerbates alcohol-induced liver injury and steatosis, respectively.

Text mining of the figure suggests these Homo sapiens genes: ALDH2, TFEB, PINK1
Text mining of the figure suggests these Mus musculus genes: Aldh2, Tfeb, Pink1
